# hsa-miR-5087

Organism: Homo sapiens
Source: miRTarBase
Content: experimentally tested microRNA to target interactions; genes are those of the organism named

Weak evidence from HITS-CLIP, PMID 19536157 (11):
ALDH1L2, DLC1, FUT1, MAZ, NCR3LG1, PER2, RPTN, TNS1, TSPAN1, VSNL1, ZNF503

Weak evidence from HITS-CLIP, PMID 23313552 (2):
ADM TM4SF1

Weak evidence from HITS-CLIP, PMID 23824327 (5):
- MARCHF1 (membrane associated ring-CH-type finger 1)
- SCO1 (synthesis of cytochrome C oxidase 1)
- SSX2B (SSX family member 2B)
- PAX1 (paired box 1)
- SSX2 (SSX family member 2)

Weak evidence from HITS-CLIP, PMID 27418678 (6):
- DPP9 (dipeptidyl peptidase 9)
- PRKAR2A (protein kinase cAMP-dependent type II regulatory subunit alpha)
- PIK3C3 (phosphatidylinositol 3-kinase catalytic subunit type 3)
- ACTC1 (actin alpha cardiac muscle 1)
- CACNA1A (calcium voltage-gated channel subunit alpha1 A)
- SEPTIN6 (septin 6)

Weak evidence from HITS-CLIP, PMID 28735896 (1):
SLC2A6

Weak evidence from PAR-CLIP, PMID 20371350 (10):
C11orf24, FEN1, HNRNPA3, OR9Q1, PTMA, RPS14, SEPHS1, SINHCAF, TOR3A, YWHAE

Weak evidence from PAR-CLIP, PMID 21572407 (10):
FEM1B, SPCS3, SERP1, PAG1, ENOX2, ANKRD27, RREB1, YWHAH, ADH4, ZNF781

Weak evidence from PAR-CLIP, PMID 22012620 (5):
NOX5, AHSA2P, PHACTR2, LINC00598, PFN1

Weak evidence from PAR-CLIP, PMID 22100165 (2):
OIT3, KLF9

Weak evidence from PAR-CLIP, PMID 22291592 (1):
- BBX (BBX high mobility group box domain containing)

Weak evidence from PAR-CLIP, PMID 23446348 (6):
H2AC11, KANSL1L, BTG3, ZFP62, ELF4, ENPP6

Weak evidence from PAR-CLIP, PMID 23592263 (15):
- ARL5B (ARF like GTPase 5B)
- CCND1 (cyclin D1)
- DDX4 (DEAD-box helicase 4)
- DNAJC15 (DnaJ heat shock protein family (Hsp40) member C15)
- HMGCS1 (3-hydroxy-3-methylglutaryl-CoA synthase 1)
- HSDL1 (hydroxysteroid dehydrogenase like 1)
- PEDS1 (plasmanylethanolamine desaturase 1)
- PEDS1-UBE2V1 (PEDS1-UBE2V1 readthrough)
- RAB15 (RAB15, member RAS oncogene family)
- SEC24A (SEC24 homolog A, COPII component)
- SOCS1 (suppressor of cytokine signaling 1)
- TRPV2 (transient receptor potential cation channel subfamily V member 2)
- TSPAN6 (tetraspanin 6)
- UBE2V1 (ubiquitin conjugating enzyme E2 V1)
- UBE4A (ubiquitination factor E4A)

Weak evidence from PAR-CLIP, PMID 24398324 (2):
ACVR2B SQSTM1

Weak evidence from PAR-CLIP, PMID 26701625 (4):
- LRRC59 (leucine rich repeat containing 59)
- JUNB (JunB proto-oncogene, AP-1 transcription factor subunit)
- ATP8A2 (ATPase phospholipid transporting 8A2)
- ANP32B (acidic nuclear phosphoprotein 32 family member B)

Weak evidence from PAR-CLIP, PMID 27292025 (3):
- CXCL5 (C-X-C motif chemokine ligand 5)
- C3orf52 (chromosome 3 open reading frame 52)
- BKGD (beta-keto-L-gulonate decarboxylase)
